Pathway figure: Artemisinin structure and simplified biosynthetic pathway
Paper: DMSO triggers the generation of ROS leading to an increase in artemisinin and dihydroartemisinic acid in Artemisia annua shoot cultures. Abdul Mannan, et al. Plant Cell Rep. ;29(2):143-152. PMC2833288, F1

Caption: Artemisinin structure and simplified biosynthetic pathway. ADS amorpha-4,11-diene synthase, Aldh1 aldehyde dehydrogenase, CYP P450 CYP71AV, Dbr2 double bond reductase
